Organism: Homo sapiens
Source: DisGeNet, disease

Members (21):
ABCC9, GATA4, GATA5, GATA6, GJA5, KCNA5, KCNE1, KCNE2, KCNJ2, KCNQ1, MYL4, NKX2-5, NKX2-6, NPPA, NUP155, PITX2, SCN1B, SCN2B, SCN3B, SCN4B, SCN5A

Category: ATRIAL FIBRILLATION, FAMILIAL, 1 (disorder)